Lipopolysaccharides
Azumapecten farreri, Comparative Toxicogenomics Database, MeSH D008070

Lipopolysaccharides results in increased expression of mRNA:
- ACHE (PMID 22292052)
